Caption: Proposed scheme for CYP3A4-mediated metabolic activation of dasatinib. Dasatinib hydroxylation leads to the formation of a chemically reactive para-quinoneimine intermediate (major pathway) or hydrogen abstraction of the methyl leads to an ortho-imine-methide intermediate (minor pathway). These reactive intermediates react with glutathione to form corresponding GSH adducts or may react with CYP3A4 and lead to enzyme inactivation.*, proposed sites of glutathione adduction.
Paper: Characterization of Dasatinib and Its Structural Analogs as CYP3A4 Mechanism-Based Inactivators and the Proposed Bioactivation Pathways. Xiaohai Li, et al. Drug Metab Dispos. 2009 Jun;37(6):1242-1250. PMC3202349, F5
Pathway figure: Proposed scheme for CYP3A4-mediated metabolic activation of dasatinib
